Organism: Shewanella sp. (strain W3-18-1)

Sub-pathway: D-alanine from L-alanine
Step 1 of 1: Alanine racemase, gene alr (Sputw3181_3416), UniProt A1RNI3, EC 5.1.1.1
  L-alanine = D-alanine [RHEA:20249]
  Cofactors: pyridoxal 5'-phosphate
  Evidence for the pathway: by sequence model

Pathway: D-alanine biosynthesis (amino-acid biosynthesis) in Shewanella sp. (strain W3-18-1).
